# LtbR regulon

Organism: Mycobacterium vanbaalenii PYR-1
Source: RegPrecise 3
Regulator type: Transcription factor
Regulation mode: repressor
Size: 3 genes in 2 operons
Method: comparative genomics reconstruction; positions are relative to the first gene's start codon

Regulated operons:
- ltbR. Sites: TGTCTCACAATCTGGGAAG at -32 (score 5.2); AATATCTCCTTGTGAGACA at -11 (score 4.7). Genes: ltbR (Mvan_2134): Leucine and tryptophan biosynthesis transcriptional regulator LtbR, IclR family.
- leuC-leuD. Sites: TGTCTCACAAGGAGATATT at -46 (score 4.7); CTTCCCAGATTGTGAGACA at -25 (score 5.2). Genes: leuC (Mvan_2135): 3-isopropylmalate dehydratase large subunit (EC 4.2.1.33); leuD (Mvan_2136): 3-isopropylmalate dehydratase small subunit (EC 4.2.1.33).

Biological process: Leucine biosynthesis
Regulator family: IclR
Regulator locus tag: Mvan_2134
Regulog: LtbR - Mycobacteriaceae
